Phenobarbital
Daphnia magna, Comparative Toxicogenomics Database, MeSH D010634

Phenobarbital affects the activity of protein:
- ACHE (PMID 12959529)
